Pathway figure: The metabolic network and key enzymes in Aurantiochytrium sp
Paper: Transcriptome Mechanism of Utilizing Corn Steep Liquor as the Sole Nitrogen Resource for Lipid and DHA Biosynthesis in Marine Oleaginous Protist Aurantiochytrium sp. Dong-Sheng Wang, et al. Biomolecules. 2019 Nov;9(11):695. PMC6920895, F5
Candidate Homo sapiens genes, from OCR of the figure and alias matching: G6PD, FAS, ACD

Caption: The metabolic network and key enzymes in Aurantiochytrium sp. cells. G6PD, glucose-6-phosphate dehydrogenase; ME, malic enzyme; ACL, ATP citrate lyase; ACC, Acetyl-CoA carboxylase; FAS, fatty acid synthase; FAE, fatty acid elongase; FAD, fatty acid desaturase; PKS, polyketide synthase; IDCH, Isocitrate dehydrogenase; AS, Asparagine synthase; GS, Glutamate synthase; EMP, glycolytic pathway; HMP, Hexose Monophosphate Pathway; TCA, Tricarboxylic acid cycle.
